Reactions and enzymes of one metabolic pathway
1. carbamoyl phosphate + [3-hydroxymethyl]deacetylcephalosporin C = 7beta-(5-D-aminoadipamido)-3-carbamoyloxymethylceph-3-em-4-carboxylic acid + phosphate
   enzyme: 3-hydroxymethylcephem carbamoyltransferase (EC 2.1.3.7)
   note: natural substrates
   ids: KEGG R05230; MetaCyc RXN-8810; BRENDA BS320114
2. Cephamycin C + S-Adenosyl-L-homocysteine <=> 7a-Hydroxy-O-carbamoyl-deacetylcephalosporin C + S-Adenosyl-L-methionine
   enzyme: no enzyme assigned
   note: natural substrates
   ids: KEGG R05303; MetaCyc RXN-8812
3. O-carbamoyl-deacetylcephalosporin C + H2O + oxidized electron carrier = 7-alpha-hydroxy-O-carbamoyl-deacetylcephalosporin C + reduced two electron carrier
   enzyme: no enzyme assigned
   note: natural substrates, generic
   ids: MetaCyc RXN-8811
Gene names in square brackets are Swiss-Prot proteins with that EC number.

Pathway: cephamycin C biosynthesis (MetaCyc pathway; reactions matched in BKMS-react)